Molecular pathways involved in COVID-19 and potential pathway-based therapeutic targets
Molecular pathways involved in COVID-19 and potential pathway-based therapeutic targets. Masoumeh Farahani, et al. Biomed Pharmacother. 2022 Jan;145:112420-112420. PMC8585639, F4

Toll-like receptor signaling pathway in response to SARS-CoV-2. Created with BioRender.

Possible Homo sapiens genes, matched automatically to the figure's text: TLR4, IRAK4, MYD88, TIRAP, IRAK2, TRAF6, RIPK1, TRAF3, IRF3, IRF5, TLR3, TLR7, IRAK1, IRF7, TLR8
